KLK2: innate immunity interactions
Curated in InnateDB. Organism: Homo sapiens.

AR interacts with KLK2 (physical association; KLK2 dna). chromatin immunoprecipitation assay, epithelial cell, breast adenocarcinoma cell line, PMID 25693204
RNF2 interacts with KLK2 (physical association). anti bait coimmunoprecipitation, epithelial cell, prostate gland, PMID 24457600; affinity chromatography technology, PMID 24457600
SUZ12 interacts with KLK2 (physical association). anti bait coimmunoprecipitation, epithelial cell, prostate gland, PMID 24457600; affinity chromatography technology, PMID 24457600